diacylglycerol biosynthesis (PUFA enrichment in oilseed)

Organisms with evidence: Arabidopsis thaliana col, Carthamus tinctorius
Source: MetaCyc

Steps:
1. a phosphatidylcholine + CMP + H+ <=> a 1,2-diacyl-sn-glycerol + CDP-choline (EC 2.7.8.2; RXN-5781)
   enzyme: cholinephosphotransferase, gene not recorded (protein aminoalcoholphosphotransferase); inhibited by CMP, Ca2+
   enzyme: diacylglycerol cholinephosphotransferase [Treponema denticola], encoded by CPT (Q73RR4); cofactors: Mn2+
   enzyme: CDP-choline:1,2-diacylglycerol cholinephosphotransferase, gene not recorded
   enzyme: CDP-choline:1,2-diacylglycerol cholinephosphotransferase, gene not recorded (protein aminoalcoholphosphotransferase); inhibited by CMP (allosteric), Ca2+
   enzyme: CDP-choline:1,2-diacylglycerol cholinephosphotransferase, gene not recorded; inhibited by CDP-ethanolamine (competitive), CDP-choline (competitive)
   enzyme: 1,2-diacyl-sn-glycerol cholinephosphotransferase [Homo sapiens], encoded by CEPT1 (PRO1101); cofactors: Mg2+; located in endoplasmic reticulum membrane
   enzyme: cholinephosphotransferase [Saccharomyces cerevisiae], encoded by CPT1 (YNL130C); cofactors: a phospholipid; activated by Mg2+; inhibited by octyl β-D-glucopyranoside, decylglucoside, CMP
   enzyme: cholinephosphotransferase, gene not recorded (protein aminoalcoholphosphotransferase); inhibited by Ca2+, CMP
   enzyme: CDP-choline:1,2-diacyl-sn-glycerol cholinephosphotransferase, gene not recorded (protein aminoalcoholphosphotransferase); inhibited by CMP (allosteric), Ca2+
   enzyme: CDP-choline:1,2-diacyl-sn-glycerol cholinephosphotransferase [Glycine max], encoded by AAPT1
   enzyme: CDP-choline:1,2-diacyl-sn-glycerol cholinephosphotransferase [Arabidopsis thaliana], encoded by AAPT1, AAPT2
2. a phosphatidylcholine + a 1,2-diacyl-sn-glycerol => a 1,2-diacyl-sn-glycerol + a phosphatidylcholine (EC 2.7.8.-; RXN-12386)
   enzyme: phosphatidylcholine:diacylglycerol cholinephosphotransferase [Arabidopsis thaliana], encoded by AT3G15820 (At3g15820)

Genes (6): CPT, CEPT1, CPT1, AAPT1, AAPT2, AT3G15820

Identifier: PWY-6804
Pathway class: Fatty Acid and Lipid Biosynthesis
Linked pathways: a phosphatidylcholine -> phospholipid desaturation; a 1,2-diacyl-sn-glycerol -> diacylglycerol and triacylglycerol biosynthesis
Expected taxonomic range: Spermatophyta
References: PMID 19329563, 19833868

Summary:
Triacyglycerols (TAG) from vegetable oils are a major source of essential fatty acids in human diet, namely polyunsaturated fatty acids (PUFA) linoleate (18:2) and linolenate (18:3). In oilseeds, TAG is synthesized via the Kennedy pathway, where the precursor diacylglycerol (DAG) is de novo synthesized from glycerol-3-phosphate. In addition to the Kennedy pathway, there are several other paths supplying DAG for TAG biosynthesis during seed development in plants [PMID 19329563]. Since further desaturation of 18:1 to form 18:2 and 18:3 occurs mainly in phosphatidylcholine (PC, see phospholipid desaturation), together, these alternative paths in converting PC to DAG can provide enrichment of the PUFA content in TAG.

1) reverse reaction of CDP-choline:1,2-diacylglycerol cholinephosphotransferase (CPT, 2.7.8.2)

Radio tracer studies using microsomes isolated from developing safflower cotyledons indicated that CPT catalyzes a reversible exchange of diacylglycerol moieties between pools of PC and DAG [Slack85]. The maximum activity of CPT coincides with the maximum rate of accumulation of PC and TAG. It is very plausible that the releasing of PUFA-contained DAG from PC, catalyzed by the reverse activity of CPT, may contribute to the enrichment of PUFA in TAG.

2) phosphatidylcholine:diacylglycerol cholinephosphotransferase

A novel enzyme was recently isolated from Arabidopsis [PMID 19833868]. The Arabidopsis phosphatidylcholine:diacylglycerol cholinephosphotransferase, encoded by ROD1, catalyzes the transfer of phosphocholine head group from PC to DAG. The interconversion of PC and DAG catalyzed by ROD1 provides a major route through which 18:1 (in DAG) enters PC for further desaturation, and in turn the PUFAs 18:2 and 18:3 (in PC) re-enter to the DAG pool for TAG biosynthesis. Arabidopsis ROD1 mutants had a 40% reduction of 18:2 and 18:3 in the seed TAG.

It was postulated that a phospholipase C (3.1.4.3) activity may also generate DAG for TAG synthesis. However no such activity has been reported in developing seeds [PMID 19329563].

Besides the paths depicted here, an acyl editing mechanism also exists that can further enrich PUFA in oilseed TAG [PMID 19329563].
